Organism: Vibrio salmonicida LFI1238
Source: RegPrecise 3
Regulator type: RNA regulatory element
Size: 1 genes in 1 operons
Method: comparative genomics reconstruction; positions are relative to the first gene's start codon

Regulated operons:
Operon tfoX
  Element: GTCACGAACAGGGCA... at -212 (score 63)
  tfoX (VSAL_I1982): Positive regulator of competence TfoX

Regulon: GEMM_RNA_motif regulon
Biological process: Second messenger response
Effector: Cyclic diguanylate
Regulator family: RF01051
Regulog: GEMM_RNA_motif - Vibrionales
